N-Nitrosohydroxyproline
KEGG compound C19483
Also called: 4-Hydroxy-1-nitroso-L-proline

Properties
- Formula: C5H8N2O4
- Exact mass: 160.0484
- Mol weight: 160.128

Cross-references
- CAS: 30310-80-6
- PubChem: 124490155
- ChEBI: 82513
